Compound: Naproanilide
KEGG compound C10954

Properties
  Formula: C19H17NO2
  Exact mass: 291.1259
  Mol weight: 291.3438

Cross-references
  CAS: 52570-16-8
  PubChem: 13137
  ChEBI: 7475
  NIKKAJI: J1.060J
